cevimeline
organism not stated, Comparative Toxicogenomics Database, MeSH C059240

Interactions in context:
- cevimeline binds to and results in increased activity of CHRM1 protein (PMID 1425975)
